Organism: Homo sapiens
Source: CORUM
Purification: affinity chromatography technology
Reference: PMID 12324461

Subunits (2):
- NUCLEOLIN (nucleolin multifunctional protein): Nucleolin
- CD28 (CD28 molecule): T-cell-specific surface glycoprotein CD28

Complex: CD28-transactivation complex
Functions: nucleus; DNA-templated transcription initiation; regulation of DNA-templated transcription
